Signed pathway graph from Reactome. Organism: Homo sapiens.

- claudin trans-homodimer is a complex of Claudin
- CRB3:PALS1:PATJ complex is a complex of INADL, CRB3, MPP5
- JAM-A:PAR-aPKC complex is a complex of Par3:Par6:aPKC complex, F11R

Genes (4): CRB3, F11R, PALS1, PATJ

Pathway: Tight junction interactions